beta-D-Glc-(1->3)-alpha-D-GlcNAc-diphospho-ditrans,octacis-undecaprenol (cpd34551) in ModelSEED biochemistry

formula C69H113NO17P2, charge -2, mass 1290.596; SMILES CC(=O)N[C@H]1[C@@H](OP(=O)([O-])OP(=O)([O-])OC/C=C(/C)CC/C=C(/C)CC/C=C(/C)CC/C=C(/C)CC/C=C(/C)CC/C=C(/C)CC/C=C(/C)CC/C=C(/C)CC/C=C(\C)CC/C=C(\C)CCC=C(C)C)O[C@H](CO)[C@@H](O)[C@@H]1O[C@@H]1O[C@H](CO)[C@@H](O)[C@H](O)[C@H]1O; InChIKey WZXSCLOEBAZOTJ-RDRPKIEGSA-L

Synonyms: beta-D-Glc-(1->3)-alpha-D-GlcNAc-PP-Und; beta-D-Glc-(1->3)-alpha-D-GlcNAc-PP-undecaprenol; beta-D-glucopyranosyl-(1->3)-N-acetyl-alpha-D-glucosaminyl-diphospho-ditrans,octacis-undecaprenol; beta-D-glucosyl-(1->3)-N-acetyl-alpha-D-glucosaminyl-diphospho-ditrans,octacis-undecaprenol

MetaCyc CPD-15429

Formed in:
- UDP-glucose + Undecaprenyl diphospho N-acetyl-glucosamine <=> UDP + H+ + beta-D-Glc-(1->3)-alpha-D-GlcNAc-diphospho-ditrans,octacis-undecaprenol (rxn45427, EC 2.4.1.305)
Consumed in:
- UDP-glucose + beta-D-Glc-(1->3)-alpha-D-GlcNAc-diphospho-ditrans,octacis-undecaprenol <=> UDP + H+ + alpha-D-Glc-(1->2)-beta-D-Glc-(1->3)-alpha-D-GlcNAc-PP-Und (rxn57427)
- CMP-N-acetylneuraminate + beta-D-Glc-(1->3)-alpha-D-GlcNAc-diphospho-ditrans,octacis-undecaprenol <=> CMP + H+ + alpha-Neu5Ac-(2->3)-beta-D-Glc-(1->3)-alpha-D-GlcNAc-PP-Und (rxn58901)
- GDP-mannose + beta-D-Glc-(1->3)-alpha-D-GlcNAc-diphospho-ditrans,octacis-undecaprenol <=> GDP + H+ + beta-D-Man-(1->3)-beta-D-Glc-(1->3)-alpha-D-GlcNAc-PP-Und (rxn60705)